RU24858
organism not stated, Comparative Toxicogenomics Database, MeSH C000589029

Interactions in context:
- RU24858 binds to and results in increased activity of NR3C1 protein (PMID 15963473)
